Regulated entity: TAS1R2-TAS1R3 type 1 taste receptor complex
Type: complex
Organism: Homo sapiens
Identifier: SIGNOR-C720
Members: TAS1R3, TAS1R2

Curated causal relations that act on it:
1. TAS1R2 (Taste receptor type 1 member 2) is a component of TAS1R2-TAS1R3 type 1 taste receptor complex (complex).
  Evidence (PMID 40555359; Homo sapiens): The TAS1Rs include three members—TAS1R1, TAS1R2 and TAS1R3 (refs. 8,9)—that form heterodimers to mediate sweet (TAS1R2–TAS1R3 heterodimer) or umami (TAS1R1–TAS1R3 heterodimer) taste perception
2. TAS1R3 (Taste receptor type 1 member 3) is a component of TAS1R2-TAS1R3 type 1 taste receptor complex (complex).
  Evidence (PMID 40555359; Homo sapiens): The TAS1Rs include three members—TAS1R1, TAS1R2 and TAS1R3 (refs. 8,9)—that form heterodimers to mediate sweet (TAS1R2–TAS1R3 heterodimer) or umami (TAS1R1–TAS1R3 heterodimer) taste perception